Pla2g7, phospholipase A2, group VII (platelet-activating factor acetylhydrolase, plasma) (Rattus norvegicus)
============================================================

Lipid-related gene in the LIPID MAPS Proteome Database (LMP013205). Gene ID 301265. UniProt Q5M7T7.

Alternate names: platelet-activating factor acetylhydrolase;
Map Location: 9q12
KEGG pathways: Ether lipid metabolism; Metabolic pathways
Reactome pathways: Metabolism of proteins; Peptide hormone metabolism; Synthesis, secretion, and deacylation of Ghrelin
GO function: 1-alkyl-2-acetylglycerophosphocholine esterase activity (IEA); calcium-independent phospholipase A2 activity (IEA); phospholipid binding (IEA)
GO process: lipid catabolic process (IEA); lipid oxidation (IEA); low-density lipoprotein particle remodeling (IEA); plasma lipoprotein particle oxidation (IEA); positive regulation of monocyte chemotaxis (IEA)
GO component: cytoplasm (IDA); extracellular space (IDA); low-density lipoprotein particle (IEA)
Domains: Alpha/Beta hydrolase fold; Platelet-activating factor acetylhydrolase; Platelet-activating factor acetylhydrolase, eucaryote